RALA: innate immunity interactions
Curated in InnateDB. Organism: Homo sapiens.

RALA physically interacts with EXOC2 (physical interaction). pull down, epithelial cell, mammary epithelium, PMID 17018283; pull down, PMID 12624092; x-ray crystallography, PMID 12839989; surface plasmon resonance, PMID 15920473
RGL2 physically interacts with RALA (physical interaction). two hybrid, PMID 8939933